Metoxadiazone
KEGG compound C17532

Properties
* Formula: C10H10N2O4
* Exact mass: 222.0641
* Mol weight: 222.1974

Classification
* Classification of Japanese OTC drugs > Agents for sanitation > 82 Pesticides
* Risk category of Japanese OTC drugs > Second-class OTC drugs > Not used for human > Insecticides

Cross-references
* CAS: 60589-06-2
* PubChem: 96023877
* ChEBI: 81164
* NIKKAJI: J65.683F
